synthetic pathway for compounds 7 - 11
Reactivity of 2-Ethoxyquinazolin- 4-yl hydrazine and its Use in Synthesis of Novel Quinazoline Derivatives of Antimicrobial Activity. Maher A El-Hashash, et al. Glob J Health Sci. 2012 Jan;4(1):174-183. PMC4777027, S3
